Possible Homo sapiens genes, matched automatically to the figure's text: DBP, ATF6, TRAF2, EIF2A, ATF4, XBP1, ATF3

Caption: An overview of the 3 unfolded protein response pathways. ATF6 (left) is translocated to the Golgi apparatus after activation and cleaved. The p50 fragment translocates to the nucleus where it functions as a transcription factor. IRE1α (middle) undergoes dimerization and auto-transphosphorylation when activated. Once phosphorylated, IRE1α binds adapter molecules such as TRAF2. Phosphorylation also activates the RNase domain, which is capable of splicing a regulatory intron from XBP1 mRNA. The spliced XBP1 mRNA then encodes a potent transcription factor, XBP1s. IRE1α also decays other mRNAs and undergoes oligomerization (not pictured). PERK (right) undergoes dimerization and auto-transphosphorylation when activated as well. Phosphorylated PERK can phosphorylate eIF2α, leading to alternative translation of ATF4 mRNA. ATF4 is a potent transcription factor. Figure generated with Biorender.
Paper: Activation of the Unfolded Protein Response Pathway in Cytotoxic T Cells: A Comparison Between in vitro Stimulation, Infection, and the Tumor Microenvironment. Samuel R. Kerr, et al. Yale J Biol Med. 2019 Dec;92(4):675-685. PMC6913815, F1
Pathway figure: An overview of the 3 unfolded protein response pathways
